Organism: Homo sapiens
Source: CORUM
Cell line: HUVECs, Ang-2-treated
Purification: anti tag coimmunoprecipitation; colocalization
Reference: PMID 20519501

Subunits (4):
- ITGAV (integrin subunit alpha V): Integrin alpha-V
- ITGB3 (integrin subunit beta 3): Integrin beta-3
- PTK2 (protein tyrosine kinase 2): Focal adhesion kinase 1
- TEK (TEK receptor tyrosine kinase): Angiopoietin-1 receptor

Complex: FAK-ITGAV-ITGB3-TEK complex
Treatment of cells with angiopoietin-2 induces complex formation among Tie2 (TEK) and alphav-beta3 integrin, and induces the translocation of TEK and beta3 integrins into cell-cell junctions. TIE2-alphav-beta3 integrin complex formation leads to rapid recruitment of focal adhesion kinase (FAK) to the TEK-receptor·integrin complex and to FAK phosphorylation at Ser(910) with subsequent focal adhesion dissociation and integrin internalization and degradation.
Synonyms: TIE2-alphav-beta3 integrin-FAK complex
Functions: cell-cell junction; response to peptide hormone; Tie signaling pathway; regulation of focal adhesion assembly; regulation of lymphangiogenesis
Drugs: Lorlatinib, a tyrosine kinase inhibitor and ROS1 inhibitor, impacts focal adhesion signaling (PMID: 37848034).
